RPRD2 (Homo sapiens): relations recorded in Comparative Toxicogenomics Database
This database curates links between chemicals and genes. Its gene-to-gene pairs are inferred by rule, often only because both genes are linked to the same chemical, so the cited papers may not show a direct effect.

RPRD2 has its expression controlled by NOG [PMID 27188386].
RPRD2 has its state changed by ABCB1 [PMID 25728017, 28903495]; ALAD [PMID 16341691, 19515364, 20510440, 28903495, 30025905, 30081045]; ALDH2 [PMID 28212632, 28903495]; BACH1 [PMID 28903495, 36096218]; GCLM [PMID 25728017, 28903495]; GSTT1 [PMID 25728017, 28903495]; HECTD4 [PMID 28212632, 28903495]; MT2A [PMID 22005883, 28903495]; MYL2 [PMID 28212632, 28903495]; OGA; SLC11A2 [PMID 25483413, 28903495]; SLC4A7 [PMID 17687451, 28903495]; STIM1 [PMID 24953315, 28903495]; TRPC1 [PMID 24953315, 28903495]; VDR [PMID 19515364, 20692022, 23433214, 28903495].
RPRD2 is affected by Aflatoxin B2 alpha [PMID 30157460]; Delta(9)-tetrahydrocannabinol [PMID 29691375]; FR900359 [PMID 37730182]; Selenium [PMID 19244175]; Vitamin E [PMID 19244175]; aflatoxin B1 [PMID 30157460]; aristolochic acid A [PMID 33212167]; benzo[a]pyrene [PMID 26238291, 27901495]; butanal [PMID 26079696]; cadmium atom [PMID 35301059]; caffeine [PMID 35688186]; cisplatin [PMID 27594783]; coumarin [PMID 35688186]; dicrotophos [PMID 28302478]; dorsomorphin [PMID 27188386]; doxorubicin [PMID 29803840]; enzyme inhibitor [PMID 23301498]; hexadecanoic acid [PMID 28073184]; iron dichloride [PMID 35984750]; ivermectin [PMID 32959892]; lead(0) [PMID 28903495]; ozone [PMID 35430440]; paracetamol [PMID 21420995]; phenylmercury acetate [PMID 26272509, 27188386]; ribonucleotide.
RPRD2 is affected by trichostatin A [PMID 26272509, 27188386, 28542535]; valproic acid [PMID 23179753, 25979313, 26272509, 27188386, 28001369].